RHEA:10852: leachianone-G 2''-dimethylallyltransferase

Enzyme classification: EC 2.5.1.71, leachianone-G 2''-dimethylallyltransferase
Equation: leachianone G + dimethylallyl diphosphate = sophoraflavanone G + diphosphate
Left side:
- leachianone G: CHEBI:50208; formula C20H20O6, charge 0; SMILES CC(C)=CCc1c(O)cc(O)c2c1O[C@H](c1ccc(O)cc1O)CC2=O
- dimethylallyl diphosphate [prenyl diphosphate(3−)]: CHEBI:57623; formula C5H9O7P2, charge -3; SMILES CC(C)=CCOP(=O)([O-])OP(=O)([O-])[O-]
Right side:
- sophoraflavanone G: CHEBI:50209; formula C25H28O6, charge 0; SMILES C=C(C)[C@H](CC=C(C)C)Cc1c(O)cc(O)c2c1O[C@H](c1ccc(O)cc1O)CC2=O
- diphosphate [diphosphate(3−)]: CHEBI:33019; formula HO7P2, charge -3; SMILES O=P([O-])([O-])OP(=O)([O-])O
Reaction SMILES (left to right): CC(C)=CCC1=C2O[C@H](C3=CC=C(O)C=C3O)CC(=O)C2=C(O)C=C1O.CC(C)=CCOP(=O)([O-])OP(=O)([O-])[O-]>>C=C(C)[C@H](CC=C(C)C)CC1=C2O[C@H](C3=CC=C(O)C=C3O)CC(=O)C2=C(O)C=C1O.O=P([O-])([O-])OP(=O)([O-])O
Status: approved, chemically balanced.
Cross-references: MetaCyc 2.5.1.71-RXN; KEGG R08952

Literature: PMID:14551337
